Jak family tyrosine kinases
Organism: Homo sapiens
Source: HGNC, mainclass

Members (4):
1. JAK1, JAK2, JAK3, TYK2